# Other_receptors;TNFNGF
Organism: Homo sapiens
Source: Almen2009, classes

Members (21):
1. CD27, CD40, EDA2R, LTBR, NGFR, RELT, TNFRSF10A, TNFRSF10B, TNFRSF10D, TNFRSF11A, TNFRSF13B, TNFRSF13C, TNFRSF14, TNFRSF17, TNFRSF19, TNFRSF1B, TNFRSF21, TNFRSF25, TNFRSF4, TNFRSF8, TNFRSF9